A KEGG ortholog group

Functional classification
  KEGG Orthology (KO) > Brite Hierarchies > Protein families: genetic information processing > Ubiquitin system
  Enzymes > 2. Transferases > 2.3  Acyltransferases > 2.3.2  Aminoacyltransferases > 2.3.2.27  RING-type E3 ubiquitin transferase
  Ubiquitin system > Ubiquitin ligases (E3) > Single Ring-finger type E3 > Other single Ring-finger type E3

Name of this ortholog: E3 ubiquitin-protein ligase RNF139
KEGG ortholog K15703
Symbol: RNF139, TRC8
EC: 2.3.2.27

Genes in model organisms
  Homo sapiens (human): RNF139
  Mus musculus (house mouse): Rnf139
  Drosophila melanogaster (fruit fly): Trc8
  Rattus norvegicus (rat): Rnf139
  Danio rerio (zebrafish): rnf139

References
  Stagg HR et al. The TRC8 E3 ligase ubiquitinates MHC class I molecules before dislocation from the ER. J Cell Biol 186:685-92 (2009) doi:10.1083/jcb.200906110
  Lee JP et al. The TRC8 ubiquitin ligase is sterol regulated and interacts with lipid and protein biosynthetic pathways. Mol Cancer Res 8:93-106 (2010) doi:10.1158/1541-7786.MCR-08-0491
